# MAGEA11
Type: protein
Organism: Homo sapiens
Identifier: P43364
Protein name: Melanoma-associated antigen 11

Curated causal relations that act on it:
1. MAPK3 (Mitogen-activated protein kinase 3) up-regulates MAGEA11 by phosphorylation at Ser174 (ESPSPPQsPQEESFS).
  Evidence (PMID 19828458; Homo sapiens, melanoma cell): Mage-11 ser-174 appears to be a post-translational regulatory site phosphorylated by erk1, based on the inhibitory effect of the s174a mutation in the context of shorter ar nh2-terminal fragments (19), and the greater transcriptional activity of gal-mage-11 fusion proteins containing the s174d phosphomimetic.